2,2',4,4'-tetrabromodiphenyl ether
Chlorocebus aethiops, Comparative Toxicogenomics Database, MeSH C511295

2,2',4,4'-tetrabromodiphenyl ether results in increased activity of protein:
- PPARG (PMID 24559133)
